superpathway of chorismate metabolism (part 2 of 2)

Organism: Escherichia coli K-12 MG1655
Source: EcoCyc 27.1

Reactions in order (part 2 of 2):
[menaquinol-8 biosynthesis]
27. S-adenosyl-L-methionine + demethylmenaquinol-8 => menaquinol-8 + H+ + S-adenosyl-L-homocysteine (EC 2.1.1.163; ADOMET-DMK-METHYLTRANSFER-RXN)
   enzyme: demethylmenaquinone methyltransferase, encoded by ubiE (b3833); evidence: experimental, PMID 9045837
[4-aminobenzoate biosynthesis I]
28. L-glutamine + chorismate => 4-amino-4-deoxychorismate + L-glutamate (EC 2.6.1.85; PABASYN-RXN)
   enzyme: 4-amino-4-deoxychorismate synthase, encoded by pabA (b3360) + pabB (b1812); cofactors: Mg2+; inhibited by 6-diazo-5-oxonorleucine (competitive), cycloheptadienyl, 6-diazo-5-oxonorleucine; Km L-glutamine 520 µM, L-glutamine 960 µM, chorismate 13 µM, chorismate 4.2 µM, L-glutamine 1600 µM; kcat L-glutamine 0.653333 /s, chorismate 0.53 /s, L-glutamine 0.67 /s; evidence: experimental, PMID 2251281, 3311153, 20170126, 2656685, 7592344, 1637823, 14982443, 16605270, 31121180. Note: PabB can utilize ammonia to aminate chorismate and produce 4-amino-4-deoxychorismate in vitro. The equilibrium constant between chorismate and 4-amino-4-deoxychorismate is 6.1 M^-1; the KM for chorismate is 67 µM, and the kcat is 0.098 s^-1.  The optimum pH for the glutaminase reaction component is 7.75-8.75 and has a kcat of 17 min^-1 [PMID 1637823].
29. 4-amino-4-deoxychorismate => H+ + 4-aminobenzoate + pyruvate (EC 4.1.3.38; ADCLY-RXN)
   enzyme: aminodeoxychorismate lyase, encoded by pabC (b1096); cofactors: pyridoxal 5'-phosphate; evidence: experimental, PMID 2071583, 1644759, 2251281, 2656685, 11011151, 11975992. Note: The enzyme does not utilize chorismate as a substrate [PMID 2251281]. The apparent equilibrium constant of the reaction under physiological conditions is approximately 4x1032 [PMID 11975992].
[6-hydroxymethyl-dihydropterin diphosphate biosynthesis I]
30. GTP + H2O => H+ + formate + 7,8-dihydroneopterin 3'-triphosphate (EC 3.5.4.16; GTP-CYCLOHYDRO-I-RXN)
   enzyme: GTP cyclohydrolase I, encoded by folE (b2153); cofactors: Zn2+; activated by K+, UTP (allosteric), K+ (allosteric), a divalent cation (allosteric); inhibited by tetrahydrobiopterin (allosteric), dGTP (competitive), GDP (competitive), dTTP (competitive), ADP (competitive), ATP (competitive), UTP (competitive), phosphate (uncompetitive), guanosine tetraphosphate (competitive), phosphate, L-ascorbate, a chelate-complex; Km GTP 100 µM; evidence: experimental, PMID 8618856, 11056154, 11087827, 12297008. Note: Purification of the enzyme reported in [PMID 4296838, 821948] used E. coli B. The source of the enzyme reported in [PMID 1459137] is unclear.
31. 7,8-dihydroneopterin 3'-triphosphate + H2O => H+ + 7,8-dihydroneopterin 3'-phosphate + diphosphate (EC 3.6.1.67; H2NEOPTERINP3PYROPHOSPHOHYDRO-RXN)
   enzyme: dihydroneopterin triphosphate diphosphatase, encoded by nudB (b1865); cofactors: Mg2+; inhibited by dTTP, 7,8-dihydroneopterin 3'-phosphate, diphosphate; Km 7,8-dihydroneopterin 3'-triphosphate 270 µM; kcat 7,8-dihydroneopterin 3'-triphosphate 11.6 /s; evidence: experimental, PMID 4362677, 17698004
32. 7,8-dihydroneopterin 3'-phosphate + H2O => 7,8-dihydroneopterin + phosphate (EC 3.6.1; DIHYDRONEOPTERIN-MONO-P-DEPHOS-RXN)
   enzyme: dihydroneopterin monophosphate dephosphorylase, gene not recorded (protein DIHYDRONEOPTERIN-MONO-P-DEPHOS-MONOMER)
33. 7,8-dihydroneopterin => glycolaldehyde + 6-(hydroxymethyl)-7,8-dihydropterin (EC 4.1.2.25; H2NEOPTERINALDOL-RXN)
   enzyme: dihydroneopterin aldolase, encoded by folB (b3058); activated by EDTA; inhibited by 7,8-dihydropterin, 6-(hydroxymethyl)-7,8-dihydropterin (competitive), 10-formyldihydrofolate, 7,8-dihydropteroate, 6-formylpterin, 6-methyl-H2-pterin, 2-amino-6-carboxamido-7,8-dihydropteridin-4-one, 2-amino-6-hydroxymethyl-7,7-dimethyl-7,8-dihydropteridin-4-one; Km 7,8-dihydroneopterin 64 µM; evidence: experimental, PMID 9651328, 17017801, 17176045, 17388809. Note: The enzyme was first purified from E. coli B [PMID 4912541].  Kinetics of the enzyme were determined at 37°C [PMID 9651328]. Binding constants of wild type and mutant enzymes were determined in [PMID 17017801, 17176045, 17388809].
34. 6-(hydroxymethyl)-7,8-dihydropterin + ATP => H+ + (7,8-dihydropterin-6-yl)methyl diphosphate + AMP (EC 2.7.6.3; H2PTERIDINEPYROPHOSPHOKIN-RXN)
   enzyme: 2-amino-4-hydroxy-6-hydroxymethyldihydropteridine diphosphokinase, encoded by folK (b0142); cofactors: Mg2+; Km ATP 17 µM, 6-(hydroxymethyl)-7,8-dihydropterin 1.6 µM; evidence: experimental, PMID 1657875, 10751386, 12578371. Note: The enzyme was first purified from E. coli B [PMID 4304228].  The enzyme is highly specific for ATP [PMID 10751386].
[tetrahydrofolate biosynthesis I]
35. 4-aminobenzoate + (7,8-dihydropterin-6-yl)methyl diphosphate => 7,8-dihydropteroate + diphosphate (EC 2.5.1.15; H2PTEROATESYNTH-RXN)
   enzyme: dihydropteroate synthase, encoded by folP (b3177); cofactors: Mg2+; inhibited by a sulfonamide (competitive), a diaryl sulfone derivative (competitive), p-aminobenzoyl glutamate (competitive), a 5-nitroisocytosine derivative (competitive), 7,8-dihydropteroate (competitive); Km 4-aminobenzoate 0.57 µM, 4-aminobenzoate 2.5 µM, 4-aminobenzoate 0.5 µM, (7,8-dihydropterin-6-yl)methyl diphosphate 1.9 µM; evidence: experimental, PMID 1657875. Note: The enzyme was shown to utilize p-aminobenzoylglutamate as substrate to produce dihydrofolate, but this substrate was ten times less efficient than 4-aminobenzoate as substrate and 4-aminobenzoate was concluded to be the physiological substrate [PMID 4919883].
36. L-glutamate + 7,8-dihydropteroate + ATP => H+ + 7,8-dihydrofolate monoglutamate + phosphate + ADP (EC 6.3.2.12; DIHYDROFOLATESYNTH-RXN)
   enzyme: dihydrofolate synthetase, encoded by folC (b2315); inhibited by dihydroisopteroate (competitive), dihydrohomopteroate (competitive), 7,8-dihydrofolate monoglutamate (competitive), dihydro-10-thiopteroate (competitive); Km ATP 6.9 µM, 7,8-dihydropteroate 0.6 µM, L-glutamate 3900 µM; evidence: experimental, PMID 2985605
37. a 7,8-dihydrofolate + NADPH + H+ => a tetrahydrofolate-glutamate + NADP+ (EC 1.5.1.3; DIHYDROFOLATEREDUCT-RXN)
   enzyme: dihydrofolate reductase, encoded by folA (b0048); inhibited by putrescine, 2,4-diamino-6-methyl-5,3'-(3-trifluoromethylphenoxy)prop-1'-yloxypyrimidine (competitive), 2,4-diamino-6-ethyl-5,3'-(2-trifluoromethylphenoxy)prop-1'-yloxypyrimidine (competitive), Na+, 2,4-diamino-6-ethyl-5,3'-(2-cyclohexylphenoxy)prop-1'-yloxypyrimidine (competitive), Rb+, Ba2+, Ca2+, trimethoprim (competitive), Mg2+, spermine, ethylenediamine, methotrexate (competitive), 1,4-bis-{[N-(1-imino-1-guanidino-methyl)]sulfanylmethyl}-3,6-dimethyl-benzene (competitive), 2,4-diamino-6-ethyl-5,3'-(2-trifluoromethyl-4-sulphonamidophenoxy)prop-1'-yloxypyrimidine, 1-(p-butylphenyl)-2,2-dimethyl-4,6-diamino-1,2-dihydro-s-triazine, 2,4-diamino-6-methyl-5,3'-(2-trifluoromethylphenoxy)prop-1'-yloxypyrimidine (competitive), 2,4-diamino-6-methyl-5,3'-(3-nitrophenoxy)prop-1'-yloxypyrimidine (competitive), K+, cadaverine, pyrimethamine (competitive), Cs+, spermidine, 5-[[4-methoxy-3-(phenylmethoxy)phenyl]methyl]-2,4-pyrimidinediamine, calcium chloride, barium chloride; Km a 7,8-dihydrofolate 1.6 µM, a 7,8-dihydrofolate 1.3 µM, a 7,8-dihydrofolate 0.7 µM, a 7,8-dihydrofolate 0.97 µM, a 7,8-dihydrofolate 1.2 µM, NADPH 1.9 µM, NADPH 2.52 µM, NADPH 4.6 µM, NADPH 4.8 µM, a 7,8-dihydrofolate 1 µM, NADPH 6.8 µM, a 7,8-dihydrofolate 3.2 µM; kcat a 7,8-dihydrofolate 24.8 /s, a 7,8-dihydrofolate 5.3 /s, a 7,8-dihydrofolate 5.4 /s, a 7,8-dihydrofolate 12.6 /s, a 7,8-dihydrofolate 13.7 /s, a 7,8-dihydrofolate 24.6 /s, NADPH 19.2 /s, a 7,8-dihydrofolate 18.4 /s; evidence: experimental, PMID 46. Note: The enzyme utilized NADH and folate as alternative substrates, but the apparent Kms were 268 μM and 16 μM, respectively [PMID 46].  Kinetic parameters for the E. coli B enzyme have been reported [PMID 4401227].  Inhibitory 1-phenyl-6,6-dimethyl-1,3,5-triazine-2,4-diamine derivatives have been studied in detail [PMID 26414808].
   enzyme: dihydrofolate reductase, encoded by folM (b1606); inhibited by methotrexate (competitive); Km a 7,8-dihydrofolate 4.3 µM, NADPH 1.9 µM, a 7,8-dihydrofolate 9.5 µM; kcat a 7,8-dihydrofolate 0.24 /s; evidence: experimental, PMID 14617668, 24517487. Note: The enzyme can not reduce folate or biopterin [PMID 14617668].  The addition of an osmolyte decreases the kcat/Km for dihydrofolate [PMID 24517487].
[trans, trans-farnesyl diphosphate biosynthesis]
38. dimethylallyl diphosphate + isopentenyl diphosphate => geranyl diphosphate + diphosphate (EC 2.5.1.1; GPPSYN-RXN)
   enzyme: geranyl diphosphate synthase, encoded by ispA (b0421); cofactors: Mg2+; inhibited by iodoacetamide; Km dimethylallyl diphosphate 50 µM; evidence: experimental, PMID 15721807, 3519603, 2676985
39. geranyl diphosphate + isopentenyl diphosphate => (2E,6E)-farnesyl diphosphate + diphosphate (EC 2.5.1.10; FPPSYN-RXN)
   enzyme: farnesyl diphosphate synthase, encoded by ispA (b0421); cofactors: Mg2+; inhibited by iodoacetamide; Km geranyl diphosphate 8.7 µM, isopentenyl diphosphate 4 µM; evidence: experimental, PMID 15721807, 3519603, 2676985, 10825960, 17147392
[octaprenyl diphosphate biosynthesis]
40. (2E,6E)-farnesyl diphosphate + 5 isopentenyl diphosphate => all-trans-octaprenyl diphosphate + 5 diphosphate (EC 2.5.1.90; RXN-8992)
   enzyme: all-trans-octaprenyl-diphosphate synthase, encoded by ispB (b3187); cofactors: Mg2+; Km isopentenyl diphosphate 4 µM, (2E,6E)-farnesyl diphosphate 1.5 µM; kcat (2E,6E)-farnesyl diphosphate 2 /s; evidence: experimental, PMID 11825609, 3519603. Note: The enzymatic reaction was stated to be irreversible, although this was not experimentally demonstrated [PMID 11825609].
[4-hydroxybenzoate biosynthesis II (bacteria)]
41. chorismate => 4-hydroxybenzoate + pyruvate (EC 4.1.3.40; CHORPYRLY-RXN)
   enzyme: chorismate lyase, encoded by ubiC (b4039); inhibited by vanillate (competitive), 4-hydroxybenzaldehyde (competitive), 4-hydroxybenzoate (competitive), 3-(carboxymethylaminomethyl)-4-hydroxybenzoate (competitive), 4-hydroxybenzaldehyde, vanillate; Km chorismate 9.7 µM, chorismate 6.1 µM, chorismate 29 µM; kcat chorismate 0.82 /s, chorismate 1.7 /s; evidence: experimental, PMID 1644758, 1644192, 8012607, 11825618, 16343413. Note: Although in vitro activity was not convincingly obtainable, CPL appears capable of converting 4-amino-4-deoxychorismate to 4-aminobenzoate in vivo upon overexpression [PMID 1644758]. CPL does not accept isochorismate as a substrate, suggesting a hydroxy or amino function in the 4-position is essential for activity [PMID 8012607].  No reverse reaction was observed using 4-hydroxybenzoate and pyruvate at concentrations up to 25 mM and 250 mM, respectively [PMID 8012607]. The equilibrium constant for the reaction is approximately 1037.
[ubiquinol-8 biosynthesis (early decarboxylation)]
42. all-trans-octaprenyl diphosphate + 4-hydroxybenzoate => diphosphate + 3-octaprenyl-4-hydroxybenzoate (EC 2.5.1.39; 4OHBENZOATE-OCTAPRENYLTRANSFER-RXN)
   enzyme: 4-hydroxybenzoate octaprenyltransferase, encoded by ubiA (b4040); cofactors: Mg2+; activated by CHAPS; inhibited by deoxycholate, Tween 80, Triton X-100; evidence: experimental, PMID 4552989, 8155731. Note: The pH optimum was determined using geranyl-PP as the substrate. Apparent Km values for geranyl-PP, farnesyl-PP, and solanesyl-PP are 255, 22, and 31 µM, respectively. The enzyme appears to be specific for the all-trans-polyprenyldiphosphates [PMID 8155731].  In addition to a lack of specificity for polyprenyl substrates, the enzyme can also accept a wide variety of benzoic acid derivatives and related compounds as substrates.
43. H+ + 3-octaprenyl-4-hydroxybenzoate => 2-octaprenylphenol + CO2 (EC 4.1.1.98; 3-OCTAPRENYL-4-OHBENZOATE-DECARBOX-RXN)
   enzyme: 3-octaprenyl-4-hydroxybenzoate decarboxylase, encoded by ubiD (b3843); cofactors: prenylated FMNH2, Mn2+; activated by methanol, L-dithiothreitol; inhibited by EDTA; evidence: experimental, PMID 4615746, 4897112, 782527. Note: The use of prenylated FMNH2 as a cofactor in the decarboxylation reaction was demonstrated using the fungal UbiD homolog Fdc1 from Aspergillus niger [PMID 26083754].
44. 2-octaprenylphenol + oxygen + NADPH + H+ => 3-(all-trans-octaprenyl)benzene-1,2-diol + H2O + NADP+ (EC 1.14.13.240; 2-OCTAPRENYLPHENOL-HYDROX-RXN)
   enzyme: 2-octaprenylphenol 6-hydroxylase, encoded by ubiI (b2906); evidence: experimental, PMID 23709220
45. S-adenosyl-L-methionine + 3-(all-trans-octaprenyl)benzene-1,2-diol => H+ + 2-methoxy-6-(all-trans-octaprenyl)phenol + S-adenosyl-L-homocysteine (EC 2.1.1.222; 2-OCTAPRENYL-6-OHPHENOL-METHY-RXN)
   enzyme: 2-octaprenyl-6-hydroxyphenol methylase, encoded by ubiG (b2232); evidence: experimental, PMID 8703953, 10419476
46. 2-methoxy-6-(all-trans-octaprenyl)phenol + oxygen + NADPH + H+ => 2-methoxy-6-all trans-octaprenyl-2-methoxy-1,4-benzoquinol + H2O + NADP+ (EC 1.14.13; 2-OCTAPRENYL-6-METHOXYPHENOL-HYDROX-RXN)
   enzyme: 2-octaprenyl-6-methoxyphenol 4-hydroxylase, encoded by ubiH (b2907); evidence: experimental, PMID 4572721
47. S-adenosyl-L-methionine + 2-methoxy-6-all trans-octaprenyl-2-methoxy-1,4-benzoquinol => H+ + 6-methoxy-3-methyl-2-all-trans-octaprenyl-1,4-benzoquinol + S-adenosyl-L-homocysteine (EC 2.1.1.201; 2-OCTAPRENYL-METHOXY-BENZOQ-METH-RXN)
   enzyme: 2-octaprenyl-6-methoxy-1,4-benzoquinol methylase, encoded by ubiE (b3833); evidence: experimental, PMID 9045837
48. 6-methoxy-3-methyl-2-all-trans-octaprenyl-1,4-benzoquinol + oxygen + a reduced electron acceptor => 3-demethylubiquinol-8 + H2O + an oxidized electron acceptor (EC 1.14.99.60; OCTAPRENYL-METHYL-METHOXY-BENZOQ-OH-RXN)
   enzyme: 3-demethoxyubiquinol 3-hydroxylase, encoded by ubiF (b0662); evidence: computational, experimental, PMID 4323297, 10802164
49. S-adenosyl-L-methionine + 3-demethylubiquinol-8 => H+ + ubiquinol-8 + S-adenosyl-L-homocysteine (EC 2.1.1.64; DHHB-METHYLTRANSFER-RXN)
   enzyme: 3-demethylubiquinone-8 3-O-methyltransferase, encoded by ubiG (b2232); cofactors: Zn2+; activated by L-dithiothreitol; evidence: experimental, PMID 769831, 10419476
[2,3-dihydroxybenzoate biosynthesis]
50. H2O + isochorismate => pyruvate + (2S,3S)-2,3-dihydroxy-2,3-dihydrobenzoate (EC 3.3.2.1; ISOCHORMAT-RXN)
   enzyme: isochorismatase, encoded by entB (b0595); Km isochorismate 14.7 µM; evidence: experimental, PMID 2139796. Note: Isochorismatase activity was assayed with either a coupled assay using lactate dehydrogenase, or a coupled assay using 2,3-dihydro-2,3-dihycroxybenzoate dehydrogenase [PMID 2139796].
   follows step 19
51. NAD+ + (2S,3S)-2,3-dihydroxy-2,3-dihydrobenzoate => H+ + NADH + 2,3-dihydroxybenzoate (EC 1.3.1.28; DHBDEHYD-RXN)
   enzyme: 2,3-dihydro-2,3-dihydroxybenzoate dehydrogenase, encoded by entA (b0596); Km NAD+ 2370 µM, (2S,3S)-2,3-dihydroxy-2,3-dihydrobenzoate 300 µM; kcat NAD+ 1.225 /s, (2S,3S)-2,3-dihydroxy-2,3-dihydrobenzoate 92.5 /s; evidence: experimental, PMID 4928016, 2521622, 2684979, 2144454, 25301558
[enterobactin biosynthesis]
52. H+ + ATP + 2,3-dihydroxybenzoate => diphosphate + 2,3-dihydroxybenzoyl adenylate (EC 2.7.7.58; DHBAMPLIG-RXN)
   part of the overall reaction 2,3-dihydroxybenzoate + a holo-[2,3-dihydroxybenzoyl-carrier protein] + ATP => a 2,3-dihydroxybenzoyl-[EntB aryl-carrier protein] + AMP + diphosphate
   enzyme: 2,3-dihydroxybenzoate-[aryl-carrier protein] ligase, encoded by entE (b0594); cofactors: Mg2+; inhibited by 2,3-dihydroxybenzohydroxamoyl adenylate (competitive), N-ethylmaleimide; evidence: experimental, PMID 216414, 2531000, 4337557, 136989, 18928302. Note: The equilibrium binding constant Kd of 2,3-dihydroxybenzoate to EntE is 7.3 µM [PMID 19699210].
53. an apo-[2,3-dihydroxybenzoyl-carrier protein] + coenzyme A => a holo-[2,3-dihydroxybenzoyl-carrier protein] + adenosine 3',5'-bisphosphate + H+ (EC 2.7.8.7; ENTDB-RXN)
   enzyme: phosphopantetheinyl transferase, encoded by entD (b0583); inhibited by enterobactin synthase component B; evidence: experimental, PMID 9214294, 9485415. Note: The reaction of EntD with EntB showed severe substrate inhibition which was relieved by the addition of 0.5 M NaCl to the reaction mixture [PMID 9214294].
54. 2,3-dihydroxybenzoyl adenylate + a holo-[2,3-dihydroxybenzoyl-carrier protein] => a 2,3-dihydroxybenzoyl-[EntB aryl-carrier protein] + AMP + H+ (EC 2.5.1; RXN0-6442)
   part of the overall reaction 2,3-dihydroxybenzoate + a holo-[2,3-dihydroxybenzoyl-carrier protein] + ATP => a 2,3-dihydroxybenzoyl-[EntB aryl-carrier protein] + AMP + diphosphate
   enzyme: 2,3-dihydroxybenzoate-[aryl-carrier protein] ligase, encoded by entE (b0594); cofactors: Mg2+; inhibited by 2,3-dihydroxybenzohydroxamoyl adenylate (competitive), N-ethylmaleimide; evidence: experimental, PMID 216414, 2531000, 4337557, 136989, 18928302. Note: The equilibrium binding constant Kd of 2,3-dihydroxybenzoate to EntE is 7.3 µM [PMID 19699210].
   follows step 52
55. L-serine + ATP + H+ => diphosphate + L-seryl-adenylate (ENTF-RXN)
   part of the overall reaction a tRNAsec + L-serine + ATP => L-seryl-tRNAsec + diphosphate + AMP
   enzyme: L-serine:tRNASec ligase (AMP-forming), encoded by serS (b0893); Km a tRNAsec 11.2 µM; evidence: experimental, PMID 2963963, 1939093
56. an apo-[EntF L-seryl-carrier protein] + coenzyme A => a holo-[EntF L-seryl-carrier protein] + adenosine 3',5'-bisphosphate + H+ (EC 2.7.8.7; RXN-15889)
   enzyme: phosphopantetheinyl transferase, encoded by entD (b0583); inhibited by enterobactin synthase component B; evidence: experimental, PMID 9214294, 9485415
57. a holo-[EntF L-seryl-carrier protein] + L-seryl-adenylate => a seryl-[EntF L-seryl-carrier protein] + AMP + H+ (RXN-15890)
   part of the overall reaction 6 ATP + 3 L-serine + 3 2,3-dihydroxybenzoate => 3 H+ + 6 diphosphate + 6 AMP + enterobactin
   enzyme: enterobactin synthase, encoded by entE (b0594) + entF (b0586) + entD (b0583) + entB (b0595); evidence: experimental, PMID 9485415, 9214294
   follows step 55
58. a 2,3-dihydroxybenzoyl-[EntB aryl-carrier protein] + a seryl-[EntF L-seryl-carrier protein] => a holo-[2,3-dihydroxybenzoyl-carrier protein] + an N-(2,3-dihydroxybenzoyl)-seryl-[EntF L-seryl-carrier protein] + H+ (RXN-15891)
   enzyme: 2,3-dihydroxybenzoyl-[EntB]:seryl-[EntF] 2,3-dihydroxybenzoate transferase, encoded by entF (b0586); evidence: experimental, PMID 1338974
   follows step 54
59. 3 N-(2,3-dihydroxybenzoyl)-seryl-[EntF L-seryl-carrier protein] => enterobactin + 3 holo-[EntF L-seryl-carrier protein] (ENTG-RXN)
   enzyme: enterobactin synthase, encoded by entF (b0586); evidence: experimental, PMID 2172214. Note: Aryl carrier protein activity was referred to in earlier literature as EntG activity [PMID 2172214] in reference to the bifunctional nature of holo-EntB dimer [PMID 9214294].  Domains with aryl carrier protein activity participate in enterobactin assembly. 2,3-Dihydroxybenzoyl-AMP producd by EntE and L-seryl-AMP produced by EntF become bound to the carrier proteins domains of EntB and EntF, respectively. Subsequent steps utilizing the activities of the four domains of EntF iteratively assemble enterobactin [PMID 9485415, 10375542].

Genes (60): aroF, aroH, aroG, aroB, aroD, aroE, aroL, aroK, aroA, aroC, pheA, tyrA, tyrB, ilvE, aspC, trpD, trpE, trpC, trpA, trpB, entC, menF, menD, menH, menC, menE, menB, menI, menA, ubiE, pabA, pabB, pabC, folE, nudB, folB, folK, folP, folC, folA, folM, ispA, ispB, ubiC, ubiA, ubiD, ubiI, ubiG, ubiH, ubiF, entB, entA, entE, entD, serS, entF, acpT, acpS, thrS, alaS
